Category: NURF complex
Organism: Homo sapiens
Source: HGNC, mainclass

Members (4):
- BPTF, RBBP4, RBBP7, SMARCA1